Reaction: L-arginine:4-aminobutanoate amidinotransferase
KEGG reaction R01989

Equation
L-Arginine + 4-Aminobutanoate <=> L-Ornithine + 4-Guanidinobutanoate

Compounds
  L-Arginine (C00062, C6H14N4O2)
  L-Ornithine (C00077, C5H12N2O2)
  4-Aminobutanoate (C00334, C4H9NO2)
  4-Guanidinobutanoate (C01035, C5H11N3O2)

Substrate-product pairs
  L-Arginine / L-Ornithine (RC00024)
  4-Aminobutanoate / 4-Guanidinobutanoate (RC00024)

Pathways
  Arginine and proline metabolism (map00330)
  Metabolic pathways (map01100)

Enzymes
  2.6.3.1 oximinotransferase (EC 2.1.4.1)

Orthologs
  glycine amidinotransferase (GATM, K00613): human GATM
